Target: USP8
Organism: Homo sapiens
Identifier: P40818
Protein name: Ubiquitin carboxyl-terminal hydrolase 8

Regulation collected from pathway and interaction resources:
1. EGFR (Epidermal growth factor receptor) activates USP8 [BioGRID, PhosphoSite, REACH, SIGNOR, Sparser; PMID 16120644, 25853104, 29472535, 32512887, 34177595]
2. RNF41 (E3 ubiquitin-protein ligase NRDP1) inhibits USP8 [HINT, HPRD, Lit-BM-17, SIGNOR; PMID 17035239, 23750007, 28973533, 15314180]
3. Signalling regulators without a cited paper, each activates USP8: AKT1 [Reactome, Wang]
4. E2F4 (Transcription factor E2F4) regulates transcription of USP8 [HTRIdb; PMID 17531812]
5. Phosphorylation at Tyr717 by EGFR [PhosphoSite, REACH, SIGNOR, Sparser; PMID 29472535, 32512887, 34177595]
6. Phosphorylation at Tyr810 by EGFR [PhosphoSite, REACH, SIGNOR, Sparser; PMID 29472535, 32512887, 34177595]
7. Binding partners, no direction known: BIRC6 [BioGRID, HPRD; PMID 18329369]; CHMP1A [HINT, IntAct, SPIKE; PMID 17711858, 19302785]; CHMP1B [HINT, IntAct, Lit-BM-17, SPIKE; PMID 17711858, 19302785, 35995394]; CHMP4C [HINT, IntAct, SPIKE; PMID 17711858, 19302785]; GRAP2 [ELM, HINT, HPRD; PMID 12773374, 12176364, 33961781]; NBR1 [Lit-BM-17, SPIKE; PMID 19427866]; SFN [HINT, IntAct, SPIKE; PMID 37252362, 15778465, 36931259]; STAM2 [BioGRID, HINT, HPRD, Lit-BM-17, SPIKE; PMID 13129930, 10982817, 20736164, 29604273, 16713569]; UBC [HINT, Lit-BM-17; PMID 17711858, 22195557, 23287719, 25485838, 25527291, 27501351, 29576527, 34129829]; USP8 [HINT, HPRD; PMID 17035239, 10982817]; YWHAB [DOMINO, HINT, IntAct, SPIKE; PMID 15324660, 17353931, 24255178, 33961781, 35271311, 36931259, 17145710]; YWHAE [BioGRID, HINT, IntAct; PMID 25675982, 25485838, 35271311, 36931259]; YWHAG [DOMINO, HINT, HPRD, IntAct, SPIKE; PMID 15324660, 17353931, 33961781, 36931259, 17145710]; YWHAQ [HINT, HPRD, IntAct, SPIKE; PMID 15161933, 15324660, 17353931, 33961781, 36931259, 17145710]; YWHAZ [DOMINO, HINT, IntAct, SPIKE; PMID 15324660, 15161933, 17353931, 29473952, 33961781, 35271311, 17145710]

Intercellular roles and location: intracellular, plasma membrane